MNXR170370: protein-glutamine gamma-glutamyltransferase

Reaction: L-glutaminyl-[protein] (MNXM1089968) + L-lysyl-[protein] (MNXM1091310) = [protein]-L-lysyl-N(6)-5-L-glutamyl-[protein] (MNXM1090806) + NH4(+) (MNXM729302)
Not balanced or not checked.
Compounds:
- L-glutaminyl-[protein] (MNXM1089968; rheaG:10207)
- L-lysyl-[protein] (MNXM1091310; rheaG:9752)
- [protein]-L-lysyl-N(6)-5-L-glutamyl-[protein] (MNXM1090806; rheaG:14005)
- NH4(+) (MNXM729302; chebi:28938), H4N, charge 1, SMILES [H][N+]([H])([H])[H]
EC numbers: 2.3.2.13 (protein-glutamine gamma-glutamyltransferase)

The same reaction in each source database:
- Rhea 54816: L-glutaminyl-[protein] + L-lysyl-[protein] = [protein]-L-lysyl-N(6)-5-L-glutamyl-[protein] + NH4(+)
